ARFGAP1 (ADP-ribosylation factor GTPase activating protein 1)
Signalling relations curated in SPIKE. Organism: Homo sapiens.

Interacts with: ARF1 (IP) [PMID 16189514]; RGS2 (IP) [PMID 16169070]; CSNK1D (IP) [PMID 16189514]; KDELR1 (IP) [PMID 16189514]